Pathway: L-asparagine biosynthesis
Organism: Brassica oleracea (Wild cabbage)

Class: Amino-acid biosynthesis

Sub-pathway: L-asparagine from L-aspartate (L-Gln route)
Step 1 of 1: Asparagine synthetase [glutamine-hydrolyzing], UniProt P49091, EC 6.3.5.4
  L-aspartate + L-glutamine + ATP + H2O = L-asparagine + L-glutamate + AMP + diphosphate + H(+) [RHEA:12228]
